Organism: Ralstonia pickettii (strain 12J)

Sub-pathway: glycine from L-serine
Step 1 of 1: Serine hydroxymethyltransferase, gene glyA (Rpic_0678), UniProt B2U7G7, EC 2.1.2.1
  (6R)-5,10-methylene-5,6,7,8-tetrahydrofolate + glycine + H2O = (6S)-5,6,7,8-tetrahydrofolate + L-serine [RHEA:15481]
  Cofactors: pyridoxal 5'-phosphate
  Location: Cytoplasm
  Evidence for the pathway: by sequence model

Pathway: glycine biosynthesis (amino-acid biosynthesis) in Ralstonia pickettii (strain 12J).
